Causal activity model. Organism: Mus musculus.

1. mRNA 3'-UTR binding, enabled by Mir21a [luciferase reporter gene assay: PMID 25504627]
   input: Hdac8 [PMID 25504627]
   part of: miRNA-mediated post-transcriptional gene silencing (input Hdac8) [PMID 29925839]
2. mRNA 3'-UTR binding, enabled by Mir21b [luciferase reporter gene assay: PMID 25504627]
   input: Hdac8 [PMID 25504627]
   part of: miRNA-mediated post-transcriptional gene silencing (input Hdac8) [PMID 29925839]
3. mRNA 3'-UTR binding, enabled by Mir21c [luciferase reporter gene assay: PMID 25504627]
   input: Hdac8 [PMID 25504627]
   part of: miRNA-mediated post-transcriptional gene silencing (input Hdac8) [PMID 29925839]

Gene products: Hdac8, Mir21a, Mir21b, Mir21c

Model: mir21a mir21b mir21c PMID:25504627